Organism: Homo sapiens
Source: HGNC, mainclass

Members (6):
1. SLITRK1, SLITRK2, SLITRK3, SLITRK4, SLITRK5, SLITRK6

Category: SLIT and NTRK like family